Pathway: S-adenosylmethioninamine biosynthesis
Organism: Escherichia coli O127:H6 (strain E2348/69 / EPEC)

Class: Amine and polyamine biosynthesis

Sub-pathway: S-adenosylmethioninamine from S-adenosyl-L-methionine
Step 1 of 1: S-adenosylmethionine decarboxylase proenzyme, gene speD (E2348C_0123), UniProt B7UIG8, EC 4.1.1.50
  S-adenosyl-L-methionine + H(+) = S-adenosyl 3-(methylsulfanyl)propylamine + CO2 [RHEA:15981]
  Cofactors: pyruvate
  Evidence for the pathway: by sequence model
